UBA7 (Homo sapiens): relations recorded in Comparative Toxicogenomics Database
Pathway Commons computed the links between genes from records about chemicals. Many just mean that two genes share a chemical or a treatment in the cited papers.

UBA7 has its expression controlled by TGFB1 [PMID 30165855].
UBA7 is affected by (-)-epigallocatechin 3-gallate [PMID 22079256, 25649257]; 17beta-estradiol [PMID 21185374, 30165855]; 2,4-dibromophenyl 2,4,6-tribromophenyl ether [PMID 31675489]; 4,4'-sulfonyldiphenol [PMID 30616060]; BKM120 [PMID 36139627]; Licochalcone B [PMID 33647349]; N(alpha)-methyl-L-tryptophan [PMID 31054353]; N-acetyl-L-cysteine [PMID 25649257]; Resveratrol [PMID 25649257]; Selenium [PMID 19244175]; Zinc deficiency [PMID 18356318]; acrylamide [PMID 32763439]; aflatoxin B1 [PMID 27153756]; all-trans-retinoic acid [PMID 15498508, 20935222, 23830798]; anthra[1,9-cd]pyrazol-6(2H)-one [PMID 25649257]; benzo[a]pyrene [PMID 27901495]; chromium(6+) [PMID 30690063]; curcumin [PMID 25649257]; cyclosporin A [PMID 20106945]; dicrotophos [PMID 28302478]; doxorubicin [PMID 29803840, 30031762]; ethylparaben [PMID 37690743]; glycidyl methacrylate [PMID 36641056]; hydrogen peroxide [PMID 25649257]; iron dichloride [PMID 35984750].
UBA7 is affected by methylarsonous acid [PMID 24625837]; phenobarbital [PMID 19159669, 23091169]; potassium chromate [PMID 22079256, 22714537]; sotorasib [PMID 36139627]; sulindac sulfide [PMID 16184548]; tamibarotene [PMID 15498508]; temozolomide [PMID 31758290]; tert-butyl hydroperoxide [PMID 15336504, 25649257]; trametinib [PMID 36139627]; triclosan [PMID 30510588]; urethane [PMID 28818685]; valproic acid [PMID 25979313, 29154799, 37505509].